Caption: . The engineered taxadiene biosynthetic pathway in S. cerevisiae.
Paper: Biosynthesis of Taxadiene in Saccharomyces cerevisiae : Selection of Geranylgeranyl Diphosphate Synthase Directed by a Computer-Aided Docking Strategy. Ming-zhu Ding, et al. PLoS One. 2014;9(10):e109348. PMC4190181, F1
Pathway figure: Biosynthesis of Taxadiene in Saccharomyces cerevisiae : Selection of Geranylgeranyl Diphosphate Synthase Directed by a Computer-Aided Docking Strategy
